EC 2.8.2.9: tyrosine-ester sulfotransferase (BRENDA) (part 2 of 2)

Sheng, J.J.; Saxena, A.; Duffel, M.W. Influence of phenylalanines 77 and 138 on the stereospecificity of aryl sulfotransferase IV (2004), Drug Metab. Dispos., 32, 559-565.
Organisms: Rattus norvegicus
Substrates and products: 3'-phosphoadenylylsulfate + (R)-(-)-1,2,3,4-tetrahydro-1-naphthol -> adenosine 3',5'-bisphosphate + (R)-(-)-1,2,3,4-tetrahydro-1-naphthyl sulfate (activity is abserved with wild-type enzyme and mutant enzymes F77A, F138A and Y236A); 3'-phosphoadenylylsulfate + (S)-(+)-1,2,3,4-tetrahydro-1-naphthol -> adenosine 3',5'-bisphosphate + (S)-(+)-1,2,3,4-tetrahydro-1-naphthyl sulfate (mutant enzyme F77A and F138A show activity, wild-type enzyme and mutant enzyme Y236A show no activity)
KM: 0.012 mM for (R)-(-)-1,2,3,4-tetrahydro-1-naphthol (wild-type enzyme); 0.3 mM for (R)-(-)-1,2,3,4-tetrahydro-1-naphthol (mutant enzyme F138A); 0.5 mM for (S)-(+)-1,2,3,4-tetrahydro-1-naphthol (mutant enzyme F77A); 1 mM for (R)-(-)-1,2,3,4-tetrahydro-1-naphthol (mutant enzyme F77A); 1.4 mM for (R)-(-)-1,2,3,4-tetrahydro-1-naphthol (mutant enzyme Y236A); 1.8 mM for (S)-(+)-1,2,3,4-tetrahydro-1-naphthol (mutant enzyme F138A)
Variants: F138A (25fold increase in KM-value for (R)-(-)-tetrahydro-1-naphthol. Unlike the wild-type enzyme the mutant enzyme is also active with (S)-(+)-1,2,3,4-tetrahydro-1-naphthol); F77A (83.3fold increase in KM-value for (R)-(-)-tetrahydro-1-naphthol,unlike the wild-type enzyme the mutant enzyme is also active with (S)-(+)-1,2,3,4-tetrahydro-1-naphthol); Y236A (116.7fold increase in KM-value for (R)-(-)-tetrahydro-1-naphthol)
Purification: wild-type and mutant enzymes

Maiti, S.; Dutta, S.M.; Baker, S.M.; Zhang, J.; Narasaraju, T.; Liu, L.; Chen, G. In vivo and in vitro oxidative regulation of rat aryl sulfotransferase IV (AST IV) (2005), J. Biochem. Mol. Toxicol., 19, 109-118.
Organisms: Rattus norvegicus
Localisation: cytosol
Source tissue: lung (the activity of aryl sulfotransferase IV increases 3fold to 8fold in lungs treated with more than 95% O2. However, hyperoxic exposure does not change the mRNA and protein levels of aryl sulfotransferase IV in lungs. Oxidative regulation occurs at the level of protein modification)
Post-translational modification: oxidative regulation occurs at the level of protein modification. Active site Cys chemical modification can regulate AST IV activity both in vivo and in vitro
Subunits: oxidative regulation of aryl sulfotransferase IV is not caused by dimer-monomer status change
Names used: aryl sulfotransferase IV; AST IV

Chung, K.H.; Ringer, D.P.; Shin, K.O. Influence of dietary zinc, copper and cadmium levels on rat liver aryl sulfotransferase IV activity (2006), Nutr. Sci., 9, 20-28.
Organisms: Rattus norvegicus
Natural substrates and products: the enzyme is involved in detoxification and is susceptible to downregulation by hepatotoxic xenobiotics, overview
Inhibitors (-): Cd2+ (strong inhibition in vitro and in vivo, 50% inhibition of purified enzyme at about 0.0025 mM, 50% inhibition in liver cytosol at about 0.025 mM); Cu2+ (elevated copper levels in the diet result in reduced enzyme levels in rat liver, strong inhibition in vitro and in vivo, 50% inhibition of purified enzyme at about 0.0025 mM, 50% inhibition in liver cytosol at about 0.025 mM); Zn2+ (indirect inhibition mechanism, strong inhibition in vitro and in vivo, 50% inhibition of purified enzyme at about 0.0025 mM, 50% inhibition in liver cytosol at about 0.025 mM)
Localisation: cytosol
Source tissue: liver
Names used: aryl sulfotransferase IV; AST IV

Chung, K.H.; Ringer, D.P.; Shin, K.O. Effects of copper, zinc and cadmium on the recovery pattern of aryl sulfotransferase IV activity in rats fed 2-acetylaminoflourene diet (2006), Nutr. Sci., 9, 29-34.
Organisms: Rattus norvegicus
Inhibitors (-): 2-acetylaminofluorene (increases and/or alters the inhibitory effect of metal ions, relationship between inhibition by heavy metal ions and dietary 2-acetylaminofluorene, overview); Cd2+ (strong inhibition in vitro and in vivo, 50% inhibition of purified enzyme at about 0.0025 mM, 50% inhibition in liver cytosol at about 0.025 mM); Cu2+ (elevated copper levels in the diet result in reduced enzyme levels in rat liver, strong inhibition in vitro and in vivo, 50% inhibition of purified enzyme at about 0.0025 mM, 50% inhibition in liver cytosol at about 0.025 mM); terbium; Zn2+ (indirect inhibition mechanism, strong inhibition in vitro and in vivo, 50% inhibition of purified enzyme at about 0.0025 mM, 50% inhibition in liver cytosol at about 0.025 mM)
Localisation: cytosol
Source tissue: liver
Names used: aryl sulfotransferase IV; AST IV

Teramoto, T.; Sakakibara, Y.; Liu, M.C.; Suiko, M.; Kimura, M.; Kakuta, Y. Structural basis for the broad range substrate specificity of a novel mouse cytosolic sulfotransferase--mSULT1D1 (2009), Biochem. Biophys. Res. Commun., 379, 76-80.
Organisms: Mus musculus
Protein: Sult1d1 (Q3UZZ6)
Substrates and products: 3'-phosphoadenylylsulfate + 1-naphthol -> adenosine 3',5'-bisphosphate + 1-naphthyl sulfate; 3'-phosphoadenylylsulfate + 4-nitrophenol -> adenosine 3',5'-bisphosphate + 4-nitrophenyl sulfate; 3'-phosphoadenylylsulfate + dopamine -> adenosine 3',5'-bisphosphate + ?; 3'-phosphoadenylylsulfate + serotonin -> adenosine 3',5'-bisphosphate + ?
Cofactors: adenosine 3',5'-bisphosphate
Localisation: cytosol
Crystal structure: SULT1D1 complexed with 3'-phosphoadenosine-5'-phosphate plus 4-nitrophenol or 3'-phosphoadenosine-5'-phosphate plus 1-naphthol, hanging drop vapor diffusion method, using 16% (w/v) PEG 10000, 10 mM dithiothreitol, and 100 mM Bis-Tris, pH 5.5
Names used: sulfotransferase; SULT1D1

Teramoto, T.; Sakakibara, Y.; Liu, M.C.; Suiko, M.; Kimura, M.; Kakuta, Y. Snapshot of a Michaelis complex in a sulfuryl transfer reaction: Crystal structure of a mouse sulfotransferase, mSULT1D1, complexed with donor substrate and accepter substrate (2009), Biochem. Biophys. Res. Commun., 383, 83-87.
Organisms: Mus musculus
Protein: Sult1d1 (Q3UZZ6)
Substrates and products: 3'-phosphoadenosine 5'-phosphosulfate + 4-nitrophenol -> adenosine 3',5'-bisphosphate + 4-nitrophenyl sulfate
Crystal structure: SULT1D1 complexed with donor substrate 3''-phosphoadenosine 5''-phosphosulfate and accepter substrate p-nitrophenol, hanging drop vapor diffusion method, using 50 mM Tris-HCl (pH 7.9), 150 mM NaCl, 10 mM dithiothreitol, 16% (w/v) PEG 10000, 100 mM Bis-Tris (pH 5.5), 25% (v/v) glycerol
Names used: sulfotransferase; SULT1D1